MNXR112410: menth-8-ene-1,2-diol:NAD+ oxidoreductase

Reaction: NADH (MNXM10) + H(+) (MNXM1) + 1-hydroxylimonen-2-one (MNXM3782) = limonene-1,2-diol (MNXM732005) + NAD(+) (MNXM8)
Mass and charge balanced.
Compounds:
- NADH (MNXM10; chebi:57945), C21H27N7O14P2, charge -2, SMILES NC(=O)C1=CN([C@@H]2O[C@H](COP(=O)([O-])OP(=O)([O-])OC[C@H]3O[C@@H](N4C=NC5=C4N=CN=C5N)[C@H](O)[C@@H]3O)[C@@H](O)[C@H]2O)C=CC1
- H(+) (MNXM1; mnx:PROTON), H, charge 1, SMILES [H+]
- 1-hydroxylimonen-2-one (MNXM3782; chebi:50246), C10H16O2, charge 0, SMILES C=C(C)C1CCC(C)(O)C(=O)C1
- limonene-1,2-diol (MNXM732005; chebi:17219), C10H18O2, charge 0, SMILES C=C(C)C1CCC(C)(O)C(O)C1
- NAD(+) (MNXM8; chebi:57540), C21H26N7O14P2, charge -1, SMILES NC(=O)C1=CC=C[N+]([C@@H]2O[C@H](COP(=O)([O-])OP(=O)([O-])OC[C@H]3O[C@@H](N4C=NC5=C4N=CN=C5N)[C@H](O)[C@@H]3O)[C@@H](O)[C@H]2O)=C1
EC numbers: 1.1.1.297 (limonene-1,2-diol dehydrogenase)

The same reaction in each source database:
- KEGG R08919 (menth-8-ene-1,2-diol:NAD+ oxidoreductase): p-Menth-8-ene-1,2-diol + NAD+ <=> 1-Hydroxy-p-menth-8-en-2-one + NADH + H+
- Rhea 32375: limonene-1,2-diol + NAD(+) = 1-hydroxylimonen-2-one + NADH + H(+)
- ModelSEED rxn14363 (menth-8-ene-1,2-diol:NAD+ oxidoreductase; R08919): NAD + Menth-8-ene-1,2-diol = NADH + H+ + 1-Hydroxymenth-8-en-2-one
